Serotonin Gene Variants are Unlikely to Play a Significant Role in the Pathogenesis of the Sudden Infant Death Syndrome
Serotonin Gene Variants are Unlikely to Play a Significant Role in the Pathogenesis of the Sudden Infant Death Syndrome. David S Paterson. Respir Physiol Neurobiol. ;189(2):10.1016/j.resp.2013.07.001. PMC3812255, Figure 2

Schematic of 5-HT synthesis, release, and metabolism in a pre-synaptic neuron showing 5-HT pathway genes analyzed in SIDS. 1) FEV, Fifth Ewing Variant gene-transcription factor critical in differentiation of the 5-HT neuronal phenotype. Promotes the expression of TPH2, 5-HTT and 5-HT receptor genes in 5-HT neurons. 2) TPH2, tryptophan hydroxylase-2 gene-rate limiting enzyme in biosynthesis of 5-HT, catalyses the formation of 5-hydoxytryptophan from tryptophan (Tryp), which is then converted to 5-HT by aromatic acid decarboxylase (not shown). 3) 5-HT1A and 5-HT2A receptor genes-mediate the downstream effects of 5-HT. 4) 5-HTT, serotonin transporter gene-transports 5-HT released into the synapse back into the neuron for re-packing in vesicles for future release or degradation by MAO-A. 5) MAO-A, mononamine oxidase A-mitochondrial enzyme primarily responsible for the degradation of 5-HT into 5-hydoxy-indole-acetaldehyde (not shown) that is then converted into 5-hydroxy-indole-acetic acid (5-HIAA) by aldehyde dehydrogenase (not shown).

Possible Homo sapiens genes, matched automatically to the figure's text: FEV, TPH2, HTT, HT
